glucosinolate biosynthesis from tetrahomomethionine (MetaCyc pathway; reactions matched in BKMS-react)

- aliphatic glucosinolate S-oxygenase (EC 1.14.13.237) [Arabidopsis thaliana FMOGS-OX1, FMOGS-OX2, FMOGS-OX3, FMOGS-OX4, FMOGS-OX5]: 6-methylthiohexyl-glucosinolate + NADPH + H+ + O2 = 6-methylsulfinylhexyl-glucosinolate + NADP+ + H2O
   note: natural substrates
   ids: MetaCyc RXNQT-4336; BRENDA BS440871
- no enzyme assigned: (E)-7-(methyltsulfanyl)heptanal oxime + dioxygen + reduced [NADPH-hemoprotein reductase] = 1-(methylsulfanyl)-7-aci-nitroheptane + H2O + oxidized [NADPH-hemoprotein reductase]
   note: natural substrates, generic, protein
   ids: MetaCyc RXN-11417
- homomethionine N-monooxygenase (EC 1.14.14.42) [Arabidopsis thaliana CYP79F1, CYP79F2]: L-tetrahomomethionine + dioxygen + reduced [NADPH-hemoprotein reductase] = (E)-7-(methyltsulfanyl)heptanal oxime + CO2 + H2O + oxidized [NADPH-hemoprotein reductase]
   note: natural substrates, generic, protein
   ids: MetaCyc RXNQT-4311
- no enzyme assigned: 1-(methylsulfanyl)-7-aci-nitroheptane + glutathione = (Z)-1-(glutathion-S-yl)-N-hydroxy-omega-(methylsulfanyl)heptan-1-imine + H2O
   note: natural substrates
   ids: MetaCyc RXN-11425
- N-hydroxythioamide S-beta-glucosyltransferase (EC 2.4.1.195) [Arabidopsis thaliana UGT74B1]: UDP-alpha-D-glucose + (Z)-omega-(methylsulfanyl)heptyl-thiohydroximate = H+ + 6-(methylsulfanyl)hexyl-desulfoglucosinolate + UDP
   note: natural substrates
   ids: MetaCyc RXNQT-4326
- aliphatic desulfoglucosinolate sulfotransferase (EC 2.8.2.38) [Arabidopsis thaliana SOT17, SOT18]: 3'-phosphoadenylyl-sulfate + 6-(methylsulfanyl)hexyl-desulfoglucosinolate = adenosine 3,5'-bisphosphate + H+ + 6-(methylsulfanyl)hexyl-glucosinolate
   note: natural substrates
   ids: MetaCyc RXNQT-4331
- glucosinolate gamma-glutamyl hydrolase (EC 3.4.19.16) [Arabidopsis thaliana GGP1, GGP2, GGP3]: (Z)-1-(glutathion-S-yl)-N-hydroxy-omega-(methylsulfanyl)heptan-1-imine + H2O = (Z)-1-(L-cysteinylglycin-S-yl)-N-hydroxy-omega-(methylsulfanyl)heptan-1-imine + L-glutamate
   note: natural substrates
   ids: MetaCyc RXN-11433
-  (EC 4.4.1.M2): (Z)-1-(L-cysteinylglycin-S-yl)-N-hydroxy-omega-(methylsulfanyl)heptan-1-imine + H2O = (Z)-omega-(methylsulfanyl)heptyl-thiohydroximate + L-seryl-glycine
   note: hypothetical reaction involving a C-S lyase. Co-product was not defined.; natural substrates
   ids: MetaCyc RXN-11441
- cysteinylglycine-S-conjugate dipeptidase (EC 3.4.13.23) [Homo sapiens LAP3; Mus musculus Lap3]: (Z)-1-(L-cysteinylglycin-S-yl)-N-hydroxy-omega-(methylsulfanyl)heptan-1-imine + H2O = (Z)-1-(L-cystein-S-yl)-N-hydroxy-omega-(methylsulfanyl)heptan-1-imine + glycine
   note: natural substrates
   ids: MetaCyc RXN-19592
- cysteine-S-conjugate beta-lyase (EC 4.4.1.13) [Homo sapiens KYAT1, KYAT3; Mus musculus Kyat1, Kyat3; Saccharomyces cerevisiae S288C IRC7, STR3; Escherichia coli K-12 malY, metC; Arabidopsis thaliana At3g57050; Bacillus subtilis subsp. subtilis str. 168 patB, metC]: (Z)-1-(L-cystein-S-yl)-N-hydroxy-omega-(methylsulfanyl)heptan-1-imine + H2O = (Z)-omega-(methylsulfanyl)heptyl-thiohydroximate + pyruvate + ammonium
   note: natural substrates
   ids: MetaCyc RXNQT-4321
Gene names in square brackets are Swiss-Prot proteins with that EC number.